A drug

Properties
- Formula: C8H12N4O5
- Exact mass: 244.0808
- Mol weight: 244.20

Efficacy
- Antineoplastic, Antimetabolite

Class
- Antineoplastic
- DG02018  Antimetabolite
- DG01958  Nucleic acid derivative, antineoplastic
- DG01439  Arabinofuranosyl type antineoplastic

Name of this drug: Fazarabine (USAN/INN)
KEGG drug D04134

Classification
- Drug groups > Antineoplastic > DG02018  Antimetabolite > DG01958  Nucleic acid derivative, antineoplastic > DG01439  Arabinofuranosyl type antineoplastic

Comment
- arabinofuranosyl derivative

Cross-references
- CAS: 65886-71-7
- PubChem: 47206081
- LigandBox: D04134
- J-GLOBAL: J33.115E
